MNXR121556: beta-galactoside alpha-(2,6)-sialyltransferase

Reaction: CMP (MNXM1103302) + an N-acetyl-alpha-neuraminyl-2,6-beta-D-galactosyl-R (MNXM152099) = CMP-N-acetyl-beta-neuraminate (MNXM1103953) + a beta-D-galactoside (MNXM90688)
Not balanced or not checked.
Compounds:
- CMP (MNXM1103302; chebi:60377), C9H12N3O8P, charge -2, SMILES NC1=NC(=O)N([C@@H]2O[C@H](COP(=O)([O-])[O-])[C@@H](O)[C@H]2O)C=C1
- an N-acetyl-alpha-neuraminyl-2,6-beta-D-galactosyl-R (MNXM152099; metacycM:ALPHA-N-ACETYLNEURAMINYL-26-BETA-D-GALA), C17H27NO14*, charge -1, SMILES [*]O[C@@H]1O[C@H](CO[C@@]2(C(=O)[O-])C[C@H](O)[C@@H](NC(C)=O)[C@H]([C@H](O)[C@H](O)CO)O2)[C@H](O)[C@H](O)[C@H]1O
- CMP-N-acetyl-beta-neuraminate (MNXM1103953; chebi:57812), C20H29N4O16P, charge -2, SMILES CC(=O)N[C@H]1[C@H]([C@H](O)[C@H](O)CO)O[C@](OP(=O)([O-])OC[C@H]2O[C@@H](N3C=CC(N)=NC3=O)[C@H](O)[C@@H]2O)(C(=O)[O-])C[C@@H]1O
- a beta-D-galactoside (MNXM90688; chebi:28034), C6H11O6*, charge 0, SMILES [*]O[C@@H]1O[C@H](CO)[C@H](O)[C@H](O)[C@H]1O
EC numbers: 2.4.3.1 (beta-galactoside alpha-(2,6)-sialyltransferase)

The same reaction in each source database:
- MetaCyc RXN-18268: CMP-N-acetyl-beta-neuraminate + a beta-D-galactoside => an N-acetyl-alpha-neuraminyl-2,6-beta-D-galactosyl-R + CMP + H+
